MNXR109163: 3Beta-Hydroxy-Delta5-Steroid Dehydrogenase

Reaction: NADH (MNXM10) + H(+) (MNXM1) + 11-deoxycortisol (MNXM728289) = 17alpha,21-dihydroxypregnenolone (MNXM3796) + NAD(+) (MNXM8)
Mass and charge balanced.
Compounds:
- NADH (MNXM10; chebi:57945), C21H27N7O14P2, charge -2, SMILES NC(=O)C1=CN([C@@H]2O[C@H](COP(=O)([O-])OP(=O)([O-])OC[C@H]3O[C@@H](N4C=NC5=C4N=CN=C5N)[C@H](O)[C@@H]3O)[C@@H](O)[C@H]2O)C=CC1
- H(+) (MNXM1; mnx:PROTON), H, charge 1, SMILES [H+]
- 11-deoxycortisol (MNXM728289; chebi:28324), C21H30O4, charge 0, SMILES C[C@]12CCC(=O)C=C1CC[C@@H]1[C@@H]2CC[C@@]2(C)[C@H]1CC[C@]2(O)C(=O)CO
- 17alpha,21-dihydroxypregnenolone (MNXM3796; chebi:27832), C21H32O4, charge 0, SMILES C[C@]12CC[C@H](O)CC1=CC[C@@H]1[C@@H]2CC[C@@]2(C)[C@H]1CC[C@]2(O)C(=O)CO
- NAD(+) (MNXM8; chebi:57540), C21H26N7O14P2, charge -1, SMILES NC(=O)C1=CC=C[N+]([C@@H]2O[C@H](COP(=O)([O-])OP(=O)([O-])OC[C@H]3O[C@@H](N4C=NC5=C4N=CN=C5N)[C@H](O)[C@@H]3O)[C@@H](O)[C@H]2O)=C1
EC numbers: 1.1.1.145 (3beta-hydroxy-Delta(5)-steroid dehydrogenase); 5.3.3.1 (steroid Delta-isomerase)

The same reaction in each source database:
- BiGG HMR_1949 (3Beta-Hydroxy-Delta5-Steroid Dehydrogenase): H+ + Nicotinamide adenine dinucleotide - reduced + 11docrtsl c = Nicotinamide adenine dinucleotide + 17Alpha,21-Dihydroxypregnenolone
- KEGG R04849 (11-deoxycortisol delta5-delat4-isomerase; 17alpha,21-dihydroxypregnenolone:NAD+ 3-oxidoreductase): 11-Deoxycortisol + H+ + NADH <=> 17alpha,21-Dihydroxypregnenolone + NAD+
- ModelSEED rxn03317 (11-Deoxycortisol delta5-delat4-isomerase; 17alpha,21-Dihydroxypregnenolone:NAD+ 3-oxidoreductase; R04849): NADH + H+ + Cortodoxone = NAD + 17alpha,21-Dihydroxypregnenolone
- VMH HMR_1949: Nicotinamide adenine dinucleotide + 17Alpha,21-Dihydroxypregnenolone => 11-deoxycortisol + h + Nicotinamide adenine dinucleotide - reduced
